EC 3.1.3.46: fructose-2,6-bisphosphate 2-phosphatase (BRENDA) (part 3 of 4)
Reaction: beta-D-fructose 2,6-bisphosphate + H2O = D-fructose 6-phosphate + phosphate

Payne, V.A.; Arden, C.; Lange, A.J.; Agius, L. Contributions of glucokinase and phosphofructokinase-2/fructose bisphosphatase-2 to the elevated glycolysis in hepatocytes from Zucker fa/fa rats (2007), Am. J. Physiol. Regul. Integr. Comp. Physiol., 293, R618-R625.
Organisms: Rattus norvegicus
Protein: insulin-resistant Zucker fa/fa and Fa/? strains
Substrates and products: beta-D-fructose 2,6-bisphosphate + H2O -> D-fructose 6-phosphate + phosphate
Source tissue: hepatocyte (cell culture)
Cloning: overexpression in hepatocytes of the wild type enzyme and of the kinase active double mutant S32A/H258A, overexpression of glukokinase and PFK have a synergistic effect on beta-D-fructose 2,6-bisphosphate levels
Names used: 6-phosphofructo-2-kinase/fructose-2 6-biphosphatase; PFK2

Chesney, J. 6-Phosphofructo-2-kinase/fructose-2,6-bisphosphatase and tumor cell glycolysis (2006), Curr. Opin. Clin. Nutr. Metab. Care, 9, 535-539.
Organisms: Homo sapiens
Substrates and products: beta-D-fructose 2,6-bisphosphate + H2O -> D-fructose 6-phosphate + phosphate
Source tissue: cell culture
Cloning: KDO-phosphatase knockout, enzyme is encoded by 4 genes, PFKFB1-4, PFKFB3 is activated by mitogenic, inflammatory and hypoxic stimuli
Application: medicine (PFKFB3 is constitutively expressed in human leukemias and solid tumor cells, inhibitors could act as antineoplastic agents)
Names used: 6-phosphofructo-2-kinase/fructose-2 6-biphosphatase; PFK-2/FBPase; PFKFB1; PFKFB2; PFKFB3; PFKFB4

Lee, Y.H.; Lee, D.S.; Lim, J.M.; Yoon, J.M.; Bhoo, S.H.; Jeon, J.S.; Hahn, T.R. Carbon-partitioning in Arabidopsis is regulated by the fructose 6-phosphate, 2-kinase/fructose 2,6-bisphosphatase enzyme (2006), J. Plant Biol., 49, 70-79.
Organisms: Arabidopsis thaliana
Protein: cv. Columbia and heterozygous mutant line F2KP-KO
Substrates and products: beta-D-fructose 2,6-bisphosphate + H2O -> D-fructose 6-phosphate + phosphate
Source tissue: leaf
Cloning: overexpression in Arabidopsis using the Agrobacterium tumefaciens GV3101 mediated floral dip method, gene knockout mutants and RNAi mutants, overexpression induces increased levels of soluble sugars, declined starch and triose phosphate content, beta-D-fructose 2,6-bisphosphate contributes to the regulation of starch and sucrose levels
Purification: by Sephadex G-25 column chromatography
Names used: 6-phosphofructo-2-kinase/fructose-2 6-biphosphatase; F26BPase

Arden, C.; Hampson, L.J.; Huang, G.C.; Shaw, J.A.; Aldibbiat, A.; Holliman, G.; Manas, D.; Khan, S.; Lange, A.J.; Agius, L. A role for PFK-2/FBPase-2 as distinct from fructose 2,6-bisphosphate in regulation of insulin secretion in pancreatic beta-cells (2007), Biochem. J., 411, 41-51.
Organisms: Homo sapiens, Mus musculus, Mus musculus C57/BL6, Rattus norvegicus, Rattus norvegicus Wistar
Protein: C57/BL6 [Mus musculus, Mus musculus C57/BL6]; Wistar [Rattus norvegicus, Rattus norvegicus Wistar]
Natural substrates and products: the enzyme rather than its substrate fructose 2,6-bisphosphate is crucial in glucose-induced insulin secretion through regulation of glucokinase activity or subcellular targeting [Mus musculus, Rattus norvegicus, Mus musculus C57/BL6, Rattus norvegicus Wistar]
Substrates and products: beta-D-fructose 2,6-bisphosphate + H2O -> D-fructose 6-phosphate + phosphate [Mus musculus, Homo sapiens, Rattus norvegicus, Mus musculus C57/BL6, Rattus norvegicus Wistar]
Source tissue: hepatocyte [Rattus norvegicus]; INS-1 cell [Rattus norvegicus]; MIN-6 cell [Mus musculus]; PFKFB2 and PFKFB3 mRNA is expressed in human islet cells [Homo sapiens]; pancreatic islet [Mus musculus, Homo sapiens, Rattus norvegicus]
Cloning: expression in hepatocytes by incubation for 2h with increasing titres of adenoviral vectors [Rattus norvegicus]; expression in MIN-6 cell by incubation for 2h with increasing titres of adenoviral vectors [Mus musculus]
Application: molecular biology (overexpression alone has negligible effects on insulin secretion, only in combination with 6-phosphofructo-2-kinase, partial down-regulation of endogenous PFKFB2 and PFKFB3 in INS1 cells by siRNA decreased PFK-2/FBPase-2 protein, fructose 2,6-bisphosphate content, glucokinase activity and glucose-induced insulin secretion) [Mus musculus, Rattus norvegicus]
Names used: 6-phosphofructo-2-kinase/fructose-2 6-biphosphatase [Mus musculus, Homo sapiens, Rattus norvegicus]; FBPase-2 [Mus musculus, Homo sapiens, Rattus norvegicus]; PFKFB1 [Mus musculus, Homo sapiens, Rattus norvegicus]; PFKFB2 [Mus musculus, Homo sapiens, Rattus norvegicus]; PFKFB3 [Mus musculus, Homo sapiens, Rattus norvegicus]

Hines, J.K.; Chen, X.; Nix, J.C.; Fromm, H.J.; Honzatko, R.B. Structures of mammalian and bacterial fructose-1,6-bisphosphatase reveal the basis for synergism in AMP/fructose 2,6-bisphosphate inhibition (2007), J. Biol. Chem., 282, 36121-36131.
Organisms: Escherichia coli, Sus scrofa
Reaction and mechanism: beta-D-fructose 2,6-bisphosphate + H2O = D-fructose 6-phosphate + phosphate (beta-D-fructose 2,6-bisphosphate induces a global conformational change in the absence of AMP) [Sus scrofa]; beta-D-fructose 2,6-bisphosphate + H2O = D-fructose 6-phosphate + phosphate (the complex of E. coli FBPase with beta-D-fructose 2,6-bisphosphate remains in the R-state with dynamic loops in the engaged conformation) [Escherichia coli]
Substrates and products: beta-D-fructose 2,6-bisphosphate + H2O -> D-fructose 6-phosphate + phosphate [Escherichia coli, Sus scrofa]
Inhibitors (-): AMP (beta-D-fructose 2,6-bisphosphate has no effect on AMP inhibition) [Escherichia coli]; AMP (beta-D-fructose 2,6-bisphosphate enhances AMP inhibition) [Sus scrofa]
Crystal structure: as hanging drops in vapor diffusion VDX plates in complex with Mg2+ or Zn2+ and beta-D-fructose 2,6-bisphosphate [Sus scrofa]; as hanging drops in vapor diffusion VDX plates with Mg2+, citrate and beta-D-fructose 2,6-bisphosphate [Escherichia coli]
Cloning: as selenomethionine-substituted protein [Escherichia coli]
Purification: by Cibacron Blue-Sepharose and Sephadex G-50 column chromatography [Escherichia coli, Sus scrofa]
Names used: 6-phosphofructo-2-kinase/fructose-2 6-biphosphatase [Escherichia coli, Sus scrofa]; FBPase [Escherichia coli, Sus scrofa]

Kim, S.G.; Cavalier, M.; El-Maghrabi, M.R.; Lee, Y.H. A direct substrate-substrate interaction found in the kinase domain of the bifunctional enzyme, 6-phosphofructo-2-kinase/fructose-2,6-bisphosphatase (2007), J. Mol. Biol., 370, 14-26.
Organisms: Homo sapiens
Reaction and mechanism: beta-D-fructose 2,6-bisphosphate + H2O = D-fructose 6-phosphate + phosphate (in-line phosphoryl transfer initiated by a substrate-assisted mechanism)
Substrates and products: beta-D-fructose 2,6-bisphosphate + H2O -> D-fructose 6-phosphate + phosphate
Inhibitors (-): phosphoenolpyruvate
KM: 0.0102 mM for beta-D-fructose 2,6-bisphosphate (wild type enzyme); 0.038 mM for beta-D-fructose 2,6-bisphosphate (A144G mutant); 0.204 mM for beta-D-fructose 2,6-bisphosphate (A144V mutant)
Variants: A44G (site directed mutagenesis); A44V (site directed mutagenesis); K168A (site directed mutagenesis); K168N (site directed mutagenesis); K168R (site directed mutagenesis)
Crystal structure: by the sitting-drop, vapor-diffusion method, crystals of PFKFB D-fructose 6-phosphate complex in the presence of the nonreactive ATP-analogue AMPPCP beta,gamma-methyleneadenosine 5-triphosphate and crystals the inhibitory complex of PFKFB ADP and phosphoenolpyruvate
Cloning: overexpression in Escherichia coli as His6-tagged fusion protein
Purification: using Ni-NTA affinity columns
Names used: 6-phosphofructo-2-kinase/fructose-2 6-biphosphatase; PFKFB3

Shaikh, M.S.; Mittal, A.; Bharatam, P.V. Design of fructose-2,6-bisphosphatase inhibitors: A novel virtual screening approach (2008), J. Mol. Graph. Model., 26, 900-906.
Organisms: Homo sapiens
Substrates and products: beta-D-fructose 2,6-bisphosphate + H2O -> D-fructose 6-phosphate + phosphate
Inhibitors (-): (2E)-2-(1,3-benzodioxol-5-ylmethylidene)butanedioic acid (mimics binding pattern of fructose 6-phosphate); ([2-[(5-nitropyridin-2-yl)amino]phenyl]sulfanyl)acetic acid (mimics binding pattern of fructose 6-phosphate); 1,1'-ethane-1,2-diylbis(4-acetylpyrrolidine-2,3,5-trione) (mimics binding pattern of fructose 6-phosphate); 1-(2,3-dihydro-1,4-benzodioxin-6-yl)-2-(2-methyl-4-nitro-1H-imidazol-1-yl)ethanol (mimics binding pattern of fructose 6-phosphate); 1-amino-4-(2-nitro-1H-imidazol-1-yl)butan-2-ol (mimics binding pattern of fructose 6-phosphate); 2-(1,3-benzodioxol-5-ylmethyl)-3-methylbutanedioic acid (mimics binding pattern of fructose 6-phosphate); 2-(2-nitrophenoxy)-N-phenylacetamide (mimics binding pattern of fructose 6-phosphate); 2-(3H-indol-7-ylmethyl)butanedioic acid (mimics binding pattern of fructose 6-phosphate); 2-(5-amino-4-carbamoyl-1H-pyrazol-1-yl)ethanesulfonic acid (mimics binding pattern of fructose 6-phosphate); 2-(acetylamino)-beta-oxophenylalanine (mimics binding pattern of fructose 6-phosphate); 2-nitro-N-(pyrazin-2-ylmethyl)benzenesulfonamide (mimics binding pattern of fructose 6-phosphate); 2-nitro-N-quinolin-3-ylbenzenesulfonamide (mimics binding pattern of fructose 6-phosphate); 2-[(4-nitro-1H-benzimidazol-7-yl)sulfanyl]ethyl benzoate (mimics binding pattern of fructose 6-phosphate); 2-[(5-nitropyridin-2-yl)amino]ethyl 5-nitro-1H-pyrrole-2-carboxylate (mimics binding pattern of fructose 6-phosphate); 2-[(furan-2-ylmethyl)amino]-5-nitrobenzoic acid (mimics binding pattern of fructose 6-phosphate); 2-[[(2Z)-2-(phenylhydrazono)acetyl]amino]benzoic acid (mimics binding pattern of fructose 6-phosphate); 2-[[2-(2,4-dinitrophenyl)hydrazino]carbonyl]benzoic acid (mimics binding pattern of fructose 6-phosphate); 3,3'-(2,4,6-trioxo-1,3,5-triazinane-1,3-diyl)dipropanoic acid (mimics binding pattern of fructose 6-phosphate); 3-(3-pyridin-2-yl-1,2,4-oxadiazol-5-yl)-N-(tetrahydrofuran-2-ylmethyl)propanamide (mimics binding pattern of fructose 6-phosphate); 3-acetylphenyl (3-acetylphenyl)acetate (mimics binding pattern of fructose 6-phosphate); 3-[(2-pyridin-2-ylhydrazino)carbonyl]pyrazine-2-carboxylic acid (mimics binding pattern of fructose 6-phosphate); 5-hydroxy-N-(4-nitro-1,3-thiazol-2-yl)-2,4-dioxopentanamide (mimics binding pattern of fructose 6-phosphate)
Source tissue: hepatocyte
Application: pharmacology (a pharmacophore map is generated and validated to identify inhibitors of the F6PFBPase complex)
Names used: 6-phosphofructo-2-kinase/fructose-2 6-biphosphatase; FBPase-2; fructose-2,6-bisphosphatase

Kessler, R.; Bleichert, F.; Warnke, J.P.; Eschrich, K. 6-Phosphofructo-2-kinase/fructose-2,6-bisphosphatase (PFKFB3) is up-regulated in high-grade astrocytomas (2008), J. Neurooncol., 86, 257-264.
Organisms: Homo sapiens
Substrates and products: beta-D-fructose 2,6-bisphosphate + H2O -> D-fructose 6-phosphate + phosphate
Expression: the protein levels are markedly elevated in high-grade astrocytomas relative to low-grade astrocytomas and corresponding non-neoplastic brain tissue, whereas no significant increase of PFKFB3 mRNA is observed in high-grade astrocytomas
Source tissue: brain (astrocytoma cell, glioblastoma cell and non neoplastic brain tissue); PFKFB3 protein level but not mRNA expression is up-regulated in high-grade astrocytomas
Names used: 6-phosphofructo-2-kinase/fructose-2 6-biphosphatase; 6-phosphofructo-2-kinase/fructose-2,6-bisphosphatase (gene PFKFB3) (bifunctional enzyme); PFK-2/FBPase-2; PFKFB3

Park, S.; Cho, M.; Bhoo, S.H.; Jeon, J.; Kwon, Y.; Hahn, T. Altered sucrose synthesis in rice plants with reduced activity of fructose-6-phosphate 2-kinase/fructose-2,6-bisphosphatase (2007), J. Plant Biol., 50, 38-43.
Organisms: Oryza sativa
Protein: wild type, two mutants with suppressed expression of F2KP, Tos 17 insertion mutant of OsF2KP1, RNAi mutants of OsF2KP2
Substrates and products: beta-D-fructose 2,6-bisphosphate + H2O -> D-fructose 6-phosphate + phosphate
Source tissue: flower; leaf; root; seed
Cloning: for the RNAi construct using the JJ374 vector and Agrobacterium tumefaciens for transformation
Application: agriculture (FK2P in rice is encoded by two genes OsF2KP1 and OsF2KP2, both are involved in the regulation of primary carbon metabolism in rice leaves during the light period)
Names used: 6-phosphofructo-2-kinase/fructose-2 6-biphosphatase; F2KP; OsF2KP1; OsF2KP2

Mukhtar, M.H.; Payne, V.A.; Arden, C.; Harbottle, A.; Khan, S.; Lange, A.J.; Agius, L. Inhibition of glucokinase translocation by AMP-activated protein kinase is associated with phosphorylation of both GKRP and 6-phosphofructo-2-kinase/fructose-2,6-bisphosphatase (2008), Am. J. Physiol. Regul. Integr. Comp. Physiol., 294, R766-R774.
Organisms: Rattus norvegicus
Substrates and products: beta-D-fructose 2,6-bisphosphate + H2O -> D-fructose 6-phosphate + phosphate
Source tissue: liver
Names used: 6-phosphofructo-2-kinase/fructose-2,6-bisphosphatase; PFK2 (bifunctional enzyme)

Wang, Q.; Donthi, R.V.; Wang, J.; Lange, A.J.; Watson, L.J.; Jones, S.P.; Epstein, P.N. Cardiac phosphatase-deficient 6-phosphofructo-2-kinase/fructose-2,6-bisphosphatase increases glycolysis, hypertrophy, and myocyte resistance to hypoxia (2008), Am. J. Physiol. Heart Circ. Physiol., 294, H2889-H2897.
Organisms: Rattus norvegicus
Substrates and products: beta-D-fructose 2,6-bisphosphate + H2O -> D-fructose 6-phosphate + phosphate
Source tissue: liver
Cloning: expressed in Mus musculus cardiac cells
Names used: 6-phosphofructo-2-kinase/fructose-2,6-bisphosphatase; Pfk-2

Mykhalchenko, V.G.; Minchenko, D.O.; Tsuchihara, K.; Moenner, M.; Komisarenko, S.V.; Bikfalvi, A.; Esumi, H.; Minchenko, O.H. Expression of mouse 6-phosphofructo-2-kinase/fructose-2,6-bisphosphatase-3 mRNA alternative splice variants in hypoxia (2008), Ukr. Biokhim. Zh., 80, 19-25.
Organisms: Mus musculus
Protein: Pfkfb3 (Q3U3S6)
Activators (+): significant increase of the expression of PFKFB-3 mRNA is observed in the mouse lungs, testes and brain in hypoxia
Source tissue: brain; lung; skeletal muscle; testis
Names used: 6-phosphofructo-2-kinase/fructose-2,6-bisphosphatase-3; PFKFB-3 (isoform, bifunctional enzyme possessing 6-phosphofructo-2-kinase and fructose-2,6-bisphosphatase activities)

Minchenko, D.O.; Mykhalchenko, V.G.; Tsuchihara, K.; Kanehara, S.; Yavorovsky, O.P.; Zaygorodny, I.V.; Paustovsky, Y.O.; Komisarenko, S.V.; Esumi, H.; Minchenko, O.H. Alternative splice variants of rat 6-phosphofructo-2-kinase/fructose-2,6-bisphosphatase-4 mRNA (2008), Ukr. Biokhim. Zh., 80, 66-73.
Organisms: Rattus norvegicus
Protein: Pfkfb4 (B0ZTI0), Pfkfb4 (P25114) (Pfkfb4 (B0ZTI0): splice variant; Pfkfb4 (P25114): splice variant)
Substrates and products: beta-D-fructose 2,6-bisphosphate + H2O -> D-fructose 6-phosphate + phosphate
Inhibitors (-): a significant decrease of isoform PFKFB-4 mRNA expression is found in the lung from rats treated by methyl tretbutyl ether during two months; a significant decrease of isoform PFKFB-4 mRNA expression is found in the lung from rats treated by methyl tretbutyl ether during two months
Source tissue: liver; lung
Names used: 6-phosphofructo-2-kinase/fructose-2,6-bisphosphatase-4; PFKFB-4 (isoform, bifunctional enzyme)

Myers, R.W.; Baginsky, W.F.; Gattermeir, D.J.; Geissler, W.M.; Harris, G. Enzymatic preparation of high-specific-activity beta-D-[6,6-3H]fructose-2,6-bisphosphate: application to a sensitive assay for fructose-2,6-bisphosphatase (2010), Anal. Biochem., 406, 97-104.
Organisms: Homo sapiens
Natural substrates and products: D-fructose 2,6-bisphosphate + H2O -> D-fructose 6-phosphate + phosphate
Function: bifunctional 6-phosphofructo-2-kinase/fructose-2,6-bisphosphatase
Source tissue: liver
pH optimum: 7.5 (assay at)
Temperature optimum: 37 °C (assay at)
Cloning: expression of His6-tagged bifunctional 6-phosphofructo-2-kinase/fructose-2,6-bisphosphatase in Escherichia coli strain BL21(DE3) pLysS
Purification: recombinant His6-tagged bifunctional 6-phosphofructo-2-kinase/fructose-2,6-bisphosphatase from Escherichia coli strain BL21(DE3) pLysS by nickel affinity chromatography and anion exchange chromatography with triethylammonium bicarbonate as eluant
Names used: 6-phosphofructo-2-kinase/fructose-2,6-bisphosphatase; 6PF2K/Fru-2,6-P2ase; fructose-2,6-bisphosphatase

Crochet, R.B.; Cavalier, M.C.; Seo, M.; Kim, J.D.; Yim, Y.S.; Park, S.J.; Lee, Y.H. Investigating: a case study for small molecule kinases (2011), Anal. Biochem., 418, 143-148.
Organisms: Homo sapiens
Inhibitors (-): inhibitor screening and structure-based docking, overview
Application: medicine (the enzyme is a target for cancer chemotherapy)
Names used: 6-phosphofructo-2-kinase/fructose-2,6-bisphosphatase; PFKFB3

Moon, J.S.; Jin, W.J.; Kwak, J.H.; Kim, H.J.; Yun, M.J.; Kim, J.W.; Park, S.W.; Kim, K.S. Androgen stimulates glycolysis for de novo lipid synthesis by increasing the activities of hexokinase 2 and 6-phosphofructo-2-kinase/fructose-2,6-bisphosphatase 2 in prostate cancer cells (2011), Biochem. J., 433, 225-233.
Organisms: Homo sapiens
Function: androgen stimulates glycolysis for de novo lipid synthesis by increasing the activities of hexokinase 2 and 6-phosphofructo-2-kinase/fructose-2,6-bisphosphatase 2, up-regulation of PFKFB2 expression is mediated by the direct binding of ligand-activated androgen receptor to the PFKFB2 promoter; physiological function (PFKFB2 has a critical role in glucose uptake and glucose-dependent lipid synthesis. Induction of de novo lipid synthesis by androgen requires the transcriptional up-regulation of HK2 and PFKFB2, and phosphorylation of PFKFB2 generated by the PI3K/Akt signalling pathway to supply the source for lipogenesis from glucose in prostate cancer cells)
Expression: up-regulated (androgen stimulates glycolysis for de novo lipid synthesis by increasing the activities of hexokinase 2 and 6-phosphofructo-2-kinase/fructose-2,6-bisphosphatase 2, up-regulation of PFKFB2 expression in LNCaP cells is mediated by the direct binding of ligand-activated androgen receptor to the PFKFB2 promoter. Expression of PFKFB2 gene is increased 3.0fold by treatment with methyltrienolone, i.e. R1881, a synthetic androgen)
Source tissue: heart (cardiac isoform); LNCaP cell; prostate cancer cell
Post-translational modification: phosphoprotein (PI3K/Akt signalling is involved in the phosphorylation of Ser466 and Ser483 of PFKFB2 in LNCaP cells)
Names used: 6-phosphofructo-2-kinase/fructose-2,6-bisphosphatase 2; PFKFB2

Langer, S.; Kaminski, M.T.; Lenzen, S.; Baltrusch, S. Endogenous activation of glucokinase by 6-phosphofructo-2-kinase/fructose-2,6-bisphosphatase is glucose dependent (2010), Mol. Endocrinol., 24, 1988-1997.
Organisms: Rattus norvegicus
Natural substrates and products: bifunctional enzyme 6-phosphofructo-2-kinase/fructose-2,6-bisphosphatase
Function: metabolism (analysis of glucokinase/6-phosphofructo-2-kinase/fructose-2,6-bisphosphatase complex formation, binding and activation of GK by PFK-2/FBPase-2 in beta-cells is promoted by glucose, resulting in an enhancement of insulin secretion at stimulatory glucose concentrations, without affecting basal insulin secretion); physiological function (the bifunctional enzyme 6-phosphofructo-2-kinase/fructose-2,6-bisphosphatase acts as an endogenous glucokinase activator)
Variants: overexpression of PFK-2/FBPase-2 in MIN6 cells results in increased insulin secretion
Cloning: overexpression of PFK-2/FBPase-2 in MIN6 cells
Names used: 6-phosphofructo-2-kinase/fructose-2,6-bisphosphatase; PFK-2/FBPase-2

Baltrusch, S.; Schmitt, H.; Brix, A.; Langer, S.; Lenzen, S. Additive activation of glucokinase by the bifunctional enzyme 6-phosphofructo-2-kinase/fructose-2,6-bisphosphatase and the chemical activator LY2121260 (2012), Biochem. Pharmacol., 83, 1300-1306.
Organisms: Rattus norvegicus
Natural substrates and products: beta-D-fructose 2,6-bisphosphate + H2O -> D-fructose 6-phosphate + phosphate
Substrates and products: activation of glucokinase is endogenously mediated by interaction with the bisphosphatase domain of 6-phosphofructo-2-kinase/fructose-2,6-bisphosphatase which increases the phosphorylating capacity of glucokinase
Source tissue: liver; pancreatic islet
Cloning: expressed in RINm5F-GK cells
Names used: 6-phosphofructo-2-kinase/fructose-2,6-bisphosphatase (bifunctional enzyme); Pfk-2; PFK-2/FBPase-2

Langer, S.; Okar, D.A.; Schultz, J.; Lenzen, S.; Baltrusch, S. Dimer interface rearrangement of the 6-phosphofructo-2-kinase/fructose 2,6-bisphosphatase rat liver isoenzyme by cAMP-dependent Ser-32 phosphorylation (2012), FEBS Lett., 586, 1419-1425.
Organisms: Rattus norvegicus
Natural substrates and products: beta-D-fructose 2,6-bisphosphate + H2O -> D-fructose 6-phosphate + phosphate
Source tissue: COS cell; liver
Post-translational modification: phosphoprotein (the enzyme is phosphorylated at Ser-32 which causes enhancement of the bisphosphatase activity)
Subunits: homodimer (2 * 50000, SDS-PAGE)
Molecular weight: 50000 Da (2 * 50000, SDS-PAGE)
Names used: 6-phosphofructo-2-kinase/fructose 2,6-bisphosphatase; PFK-2/FBPase-2

Brooke, D.G.; van Dam, E.M.; Watts, C.K.; Khoury, A.; Dziadek, M.A.; Brooks, H.; Graham, L.J.; Flanagan, J.U.; Denny, W.A. Targeting the Warburg Effect in cancer; relationships for 2-arylpyridazinones as inhibitors of the key glycolytic enzyme 6-phosphofructo-2-kinase/2,6-bisphosphatase 3 (PFKFB3) (2014), Bioorg. Med. Chem., 22, 1029-1039.
Organisms: Homo sapiens
Natural substrates and products: beta-D-fructose 2,6-bisphosphate + H2O -> D-fructose 6-phosphate + phosphate
Inhibitors (-): 2-((5-bromo-6-oxo-1-phenyl-1,6-dihydropyridazin-4-yl)amino)acetamide; 2-(5-bromo-6-oxo-1-phenyl-1,6-dihydropyridazin-4-yl)-1,2,3,4-tetrahydroisoquinoline-5-carbonitrile; 3-(3-pyridinyl)-1-(4-pyridinyl)-2-propen-1-one; 4-(4-(4-acetyl-5-methyl-1H-1,2,3-triazol-1-yl)-5-bromo-6-oxopyridazin-1(6H)-yl)benzonitrile; 4-bromo-2-phenyl-5-(((tetrahydrofuran-2-yl)methyl)amino)pyridazin-3(2H)-one; 4-bromo-2-phenyl-5-(2-oxa-6-azaspiro[3.3]heptan-6-yl)pyridazin-3(2H)-one; 4-bromo-5-morpholino-2-phenylpyridazin-3(2H)-one; 5,6,7,8-tetrahydroxy-2-(4-hydroxyphenyl)-4H-chromen-4-one (competitive inhibitor); 5-(4-acetyl-5-methyl-1H-1,2,3-triazol-1-yl)-2-benzyl-4-bromopyridazin-3(2H)-one; 5-(4-acetyl-5-methyl-1H-1,2,3-triazol-1-yl)-2-benzylpyridazin-3(2H)-one; 5-(4-acetyl-5-methyl-1H-1,2,3-triazol-1-yl)-4-bromo-2-(3-phenylpropyl)pyridazin-3(2H)-one; 5-(4-acetyl-5-methyl-1H-1,2,3-triazol-1-yl)-4-bromo-2-(4-((2-(dimethylamino)ethyl)-amino)benzyl)pyridazin-3(2H)-one; 5-(4-acetyl-5-methyl-1H-1,2,3-triazol-1-yl)-4-bromo-2-(4-(trifluoromethoxy)phenyl)-pyridazin-3(2H)-one; 5-(4-acetyl-5-methyl-1H-1,2,3-triazol-1-yl)-4-bromo-2-(4-chlorophenyl)pyridazin-3(2H)-one; 5-(4-acetyl-5-methyl-1H-1,2,3-triazol-1-yl)-4-bromo-2-(4-iodobenzyl)pyridazin-3(2H)-one; 5-(4-acetyl-5-methyl-1H-1,2,3-triazol-1-yl)-4-bromo-2-(pyrimidin-5-yl)pyridazin-3(2H)-one; 5-(4-acetyl-5-methyl-1H-1,2,3-triazol-1-yl)-4-bromo-2-phenethylpyridazin-3(2H)-one; 5-(4-acetyl-5-methyl-1H-1,2,3-triazol-1-yl)-4-bromo-2-phenylpyridazin-3(2H)-one; 5-(4-acetyl-5-methyl-1H-1,2,3-triazol-1-yl)-4-chloro-2-phenylpyridazin-3(2H)-one; 5-(4-acetyl-5-methyl-1H-1,2,3-triazol-1-yl)-4-ethoxy-2-phenylpyridazin-3(2H)-one; 5-(4-acetyl-5-methyl-1H-1,2,3-triazol-1-yl)-4-iodo-2-phenylpyridazin-3(2H)-one; 5-(4-acetyl-5-methyl-1H-1,2,3-triazol-1-yl)-4-isopropyl-2-phenylpyridazin-3(2H)-one; ethyl 1-(6-oxo-1-phenyl-5-(2-oxa-6-azaspiro[3.3]heptan-6-yl)-1,6-dihydropyridazin-4-yl)-1H-1,2,3-triazole-4-carboxylate
IC50: 0.0026 mM for 5-(4-acetyl-5-methyl-1H-1,2,3-triazol-1-yl)-4-bromo-2-phenethylpyridazin-3(2H)-one (in 40 mM Tris pH 7.5, 20 mM MgCl2, 0.1 mg/ml bovine serum albumin, at 30°C); 0.0034 mM for 5-(4-acetyl-5-methyl-1H-1,2,3-triazol-1-yl)-2-benzyl-4-bromopyridazin-3(2H)-one (in 40 mM Tris pH 7.5, 20 mM MgCl2, 0.1 mg/ml bovine serum albumin, at 30°C); 0.007 mM for 5-(4-acetyl-5-methyl-1H-1,2,3-triazol-1-yl)-4-bromo-2-(4-chlorophenyl)pyridazin-3(2H)-one (in 40 mM Tris pH 7.5, 20 mM MgCl2, 0.1 mg/ml bovine serum albumin, at 30°C); 0.0074 mM for 5-(4-acetyl-5-methyl-1H-1,2,3-triazol-1-yl)-4-bromo-2-phenylpyridazin-3(2H)-one (in 40 mM Tris pH 7.5, 20 mM MgCl2, 0.1 mg/ml bovine serum albumin, at 30°C); 0.0084 mM for 4-(4-(4-acetyl-5-methyl-1H-1,2,3-triazol-1-yl)-5-bromo-6-oxopyridazin-1(6H)-yl)benzonitrile (in 40 mM Tris pH 7.5, 20 mM MgCl2, 0.1 mg/ml bovine serum albumin, at 30°C); 0.0087 mM for 5-(4-acetyl-5-methyl-1H-1,2,3-triazol-1-yl)-4-bromo-2-(4-iodobenzyl)pyridazin-3(2H)-one (in 40 mM Tris pH 7.5, 20 mM MgCl2, 0.1 mg/ml bovine serum albumin, at 30°C); 0.0091 mM for 5-(4-acetyl-5-methyl-1H-1,2,3-triazol-1-yl)-4-bromo-2-(4-(trifluoromethoxy)phenyl)-pyridazin-3(2H)-one (in 40 mM Tris pH 7.5, 20 mM MgCl2, 0.1 mg/ml bovine serum albumin, at 30°C); 0.0096 mM for 5-(4-acetyl-5-methyl-1H-1,2,3-triazol-1-yl)-4-bromo-2-(pyrimidin-5-yl)pyridazin-3(2H)-one (in 40 mM Tris pH 7.5, 20 mM MgCl2, 0.1 mg/ml bovine serum albumin, at 30°C); 0.011 mM for 5-(4-acetyl-5-methyl-1H-1,2,3-triazol-1-yl)-4-bromo-2-(3-phenylpropyl)pyridazin-3(2H)-one (in 40 mM Tris pH 7.5, 20 mM MgCl2, 0.1 mg/ml bovine serum albumin, at 30°C); 0.013 mM for 5-(4-acetyl-5-methyl-1H-1,2,3-triazol-1-yl)-4-iodo-2-phenylpyridazin-3(2H)-one (in 40 mM Tris pH 7.5, 20 mM MgCl2, 0.1 mg/ml bovine serum albumin, at 30°C); 0.026 mM for 3-(3-pyridinyl)-1-(4-pyridinyl)-2-propen-1-one (in 40 mM Tris pH 7.5, 20 mM MgCl2, 0.1 mg/ml bovine serum albumin, at 30°C); 0.0262 mM for 5-(4-acetyl-5-methyl-1H-1,2,3-triazol-1-yl)-4-chloro-2-phenylpyridazin-3(2H)-one (in 40 mM Tris pH 7.5, 20 mM MgCl2, 0.1 mg/ml bovine serum albumin, at 30°C); 0.055 mM for ethyl 1-(6-oxo-1-phenyl-5-(2-oxa-6-azaspiro[3.3]heptan-6-yl)-1,6-dihydropyridazin-4-yl)-1H-1,2,3-triazole-4-carboxylate (in 40 mM Tris pH 7.5, 20 mM MgCl2, 0.1 mg/ml bovine serum albumin, at 30°C); 0.5 mM for 2-(5-bromo-6-oxo-1-phenyl-1,6-dihydropyridazin-4-yl)-1,2,3,4-tetrahydroisoquinoline-5-carbonitrile (IC50 above 0.5 mM,in 40 mM Tris pH 7.5, 20 mM MgCl2, 0.1 mg/ml bovine serum albumin, at 30°C); 0.5 mM for 5-(4-acetyl-5-methyl-1H-1,2,3-triazol-1-yl)-4-isopropyl-2-phenylpyridazin-3(2H)-one (IC50 above 0.5 mM, in 40 mM Tris pH 7.5, 20 mM MgCl2, 0.1 mg/ml bovine serum albumin, at 30°C); 0.5 mM for 5-(4-acetyl-5-methyl-1H-1,2,3-triazol-1-yl)-4-bromo-2-(4-((2-(dimethylamino)ethyl)-amino)benzyl)pyridazin-3(2H)-one (IC50 above 0.5 mM, in 40 mM Tris pH 7.5, 20 mM MgCl2, 0.1 mg/ml bovine serum albumin, at 30°C); 1 mM for 4-bromo-2-phenyl-5-(2-oxa-6-azaspiro[3.3]heptan-6-yl)pyridazin-3(2H)-one (IC50 above 1.0 mM, in 40 mM Tris pH 7.5, 20 mM MgCl2, 0.1 mg/ml bovine serum albumin, at 30°C); 1 mM for 2-((5-bromo-6-oxo-1-phenyl-1,6-dihydropyridazin-4-yl)amino)acetamide (IC50 above 1.0 mM, in 40 mM Tris pH 7.5, 20 mM MgCl2, 0.1 mg/ml bovine serum albumin, at 30°C); 1 mM for 4-bromo-2-phenyl-5-(((tetrahydrofuran-2-yl)methyl)amino)pyridazin-3(2H)-one (IC50 above 1.0 mM, in 40 mM Tris pH 7.5, 20 mM MgCl2, 0.1 mg/ml bovine serum albumin, at 30°C); 1 mM for 5-(4-acetyl-5-methyl-1H-1,2,3-triazol-1-yl)-4-ethoxy-2-phenylpyridazin-3(2H)-one (IC50 above 1.0 mM, in 40 mM Tris pH 7.5, 20 mM MgCl2, 0.1 mg/ml bovine serum albumin, at 30°C); 1 mM for 4-bromo-5-morpholino-2-phenylpyridazin-3(2H)-one (IC50 above 1.0 mM,in 40 mM Tris pH 7.5, 20 mM MgCl2, 0.1 mg/ml bovine serum albumin, at 30°C); 10 mM for 5-(4-acetyl-5-methyl-1H-1,2,3-triazol-1-yl)-2-benzylpyridazin-3(2H)-one (IC50 above 10 mM, in 40 mM Tris pH 7.5, 20 mM MgCl2, 0.1 mg/ml bovine serum albumin, at 30°C)
Source tissue: MDA-MB-231 cell
Cloning: expressed in Escherichia coli BL21(DE3) cells
Purification: glutathione Sepharose 4 column chromatography
Names used: 6-phosphofructo-2-kinase/2,6-bisphosphatase 3; PFKFB3

Ros, S.; Schulze, A. Balancing glycolytic flux: the role of 6-phosphofructo-2-kinase/fructose 2,6-bisphosphatases in cancer metabolism (2013), Cancer Metab., 1, 8-8.
Organisms: Homo sapiens
Natural substrates and products: beta-D-fructose 2,6-bisphosphate + H2O -> D-fructose 6-phosphate + phosphate
Expression: up-regulated (the enzyme is induced in hypoxia and upregulated as a consequence of the transcriptional changes orchestrated by the androgen receptor in prostate cancer cells)
Source tissue: heart; liver; LNCaP cell
Post-translational modification: phosphoprotein (phosphorylation of liver enzyme results in a decrease in its kinase activity, while phosphorylation of the cardiac isoform results in an increase in this activity)
Subunits: x * 54000, there are 2 isoforms of 54000 and 58000 Da, SDS-PAGE; x * 58000, there are 2 isoforms of 54000 and 58000 Da, SDS-PAGE
Molecular weight: 54000 Da (x * 54000, there are 2 isoforms of 54000 and 58000 Da, SDS-PAGE); 58000 Da (x * 58000, there are 2 isoforms of 54000 and 58000 Da, SDS-PAGE)
Names used: 6-phosphofructo-2-kinase/fructose 2,6-bisphosphatase; FBPase-2; Pfk-2; PFKFB

Pegoraro, C.; Maczkowiak, F.; Monsoro-Burq, A.H. Pfkfb (6-phosphofructo-2-kinase/fructose-2,6-bisphosphatase) isoforms display a tissue-specific and dynamic expression during Xenopus laevis development (2013), Gene Expr. Patterns, 13, 203-211.
Organisms: Xenopus laevis
Natural substrates and products: beta-D-fructose 2,6-bisphosphate + H2O -> D-fructose 6-phosphate + phosphate
Source tissue: cement gland; dorsal fin; ectoderm; embryo; head; notochord; pronephros; somite; spinal cord
Names used: 6-phosphofructo-2-kinase/fructose-2,6-bisphosphatase; PFKFB1 (isoform); PFKFB2 (isoform); PFKFB3 (isoform); PFKFB4 (isoform)

Novellasdemunt, L.; Tato, I.; Navarro-Sabate, A.; Ruiz-Meana, M.; Mendez-Lucas, A.; Perales, J.C.; Garcia-Dorado, D.; Ventura, F.; Bartrons, R.; Rosa, J.L. Akt-dependent activation of the heart 6-phosphofructo-2-kinase/fructose-2,6-bisphosphatase (PFKFB2) isoenzyme by amino acids (2013), J. Biol. Chem., 288, 10640-10651.
Organisms: Homo sapiens, Rattus norvegicus
Protein: PFKFB2 (O60825) [Homo sapiens]
Natural substrates and products: beta-D-fructose 2,6-bisphosphate + H2O -> D-fructose 6-phosphate + phosphate [Rattus norvegicus, Homo sapiens]
Source tissue: cardiomyocyte [Rattus norvegicus]; heart [Rattus norvegicus, Homo sapiens]; HEK-293 cell [Homo sapiens]; HeLa cell [Homo sapiens]; MCF-7 cell [Homo sapiens]
Post-translational modification: phosphoprotein (Akt phosphorylates the enzyme at Ser-483) [Rattus norvegicus, Homo sapiens]
Names used: heart 6-phosphofructo-2-kinase/fructose-2,6-bisphosphatase [Rattus norvegicus, Homo sapiens]; PFKFB2 [Rattus norvegicus, Homo sapiens]

Chesney, J.; Clark, J.; Klarer, A.C.; Imbert-Fernandez, Y.; Lane, A.N.; Telang, S. Fructose-2,6-bisphosphate synthesis by 6-phosphofructo-2-kinase/fructose-2,6-bisphosphatase 4 (PFKFB4) is required for the glycolytic response to hypoxia and tumor growth (2014), Oncotarget, 5, 6670-6686.
Organisms: Homo sapiens
Protein: PFKFB4 (Q16877)
Natural substrates and products: beta-D-fructose 2,6-bisphosphate + H2O -> D-fructose 6-phosphate + phosphate
Function: malfunction (knockdown of isoform PFKFB4 reduces tumor growth, glucose uptake and beta-D-fructose 2,6-bisphosphate and increases apoptosis); physiological function (fructose-2,6-bisphosphate synthesis by 6-phosphofructo-2-kinase/fructose-2,6-bisphosphatase 4 is required for the glycolytic response to hypoxia and tumor growth)
Expression: up-regulated (the enzyme isoform PFKFB4 is about 3fold overexpressed in lung adenocarcinoma compared to normal lung tissue. PFKFB4 mRNA and protein expression are also increased by hypoxia)
Source tissue: A-549 cell; colon; leukocyte; LNCaP cell; lung; lung adenocarcinoma cell; MCF-7 cell; NCI-H460 cell; ovary; pancreas; placenta; prostate gland; skeletal muscle; spleen; testis
Application: medicine (pharmacological disruption of the PFKFB4 kinase domain may have clinical utility for the treatment of human cancers)
Names used: 6-phosphofructo-2-kinase/fructose-2,6-bisphosphatase 4; PFKFB4

Merrins, M.J.; Bertram, R.; Sherman, A.; Satin, L.S. Phosphofructo-2-kinase/fructose-2,6-bisphosphatase modulates oscillations of pancreatic islet metabolism (2012), PLoS ONE, 7, e34036.
Organisms: Mus musculus
Natural substrates and products: beta-D-fructose 2,6-bisphosphate + H2O -> D-fructose 6-phosphate + phosphate
Function: metabolism (flux through phosphofructokinase-1 is controlled by the bifunctional enzyme 6-phosphofructo-2-kinase/fructose-2,6-bisphosphatase 2 via production/degradation of fructose-2,6-bisphosphate, a potent allosteric activator of phosphofructokinase-1, as well as direct activation of glucokinase due to a protein-protein interaction); physiological function (PFK2/FBPase2 is most helpful to the glucose-sensing capacity of glucokinase in a fasted organism, or in the transition to threshold as glucose is elevated during feeding)
Source tissue: pancreatic islet
Post-translational modification: phosphoprotein (phosphorylation at Ser-32)
Names used: 6-phosphofructo-2-kinase/fructose-2,6-bisphosphatase; PFK2/FBPase2